Poloxamer
Mus musculus, Comparative Toxicogenomics Database, MeSH D020442

Poloxamer results in decreased activity of protein:
- Pnlip (PMID 16872557)

Interactions in context:
- Poloxamer inhibits the reaction [[Paraquat co-treated with Maneb] results in increased expression of CD68 mRNA] (PMID 32169474)
- Poloxamer inhibits the reaction [[Paraquat co-treated with Maneb] results in increased expression of CSF1R mRNA] (PMID 32169474)
- Poloxamer inhibits the reaction [[Paraquat co-treated with Maneb] results in increased expression of CSF2RA mRNA] (PMID 32169474)
- Poloxamer inhibits the reaction [[Paraquat co-treated with Maneb] results in increased expression of ICAM1 mRNA] (PMID 32169474)
- Poloxamer inhibits the reaction [[Paraquat co-treated with Maneb] results in increased expression of ICAM2 mRNA] (PMID 32169474)
- Poloxamer inhibits the reaction [[Paraquat co-treated with Maneb] results in increased expression of IL1B mRNA] (PMID 32169474)
- Poloxamer inhibits the reaction [[Paraquat co-treated with Maneb] results in increased expression of IL6 mRNA] (PMID 32169474)
- Poloxamer inhibits the reaction [[Paraquat co-treated with Maneb] results in increased expression of ITGAM mRNA] (PMID 32169474)
- Poloxamer inhibits the reaction [Nanotubes, Carbon inhibits the reaction [endotoxin, Escherichia coli results in increased expression of PTGS2 protein]] (PMID 17709331)
- Poloxamer inhibits the reaction [[Paraquat co-treated with Maneb] results in increased expression of TNF mRNA] (PMID 32169474)

Effects on cell and tissue processes:
- Poloxamer inhibits the reaction [[Paraquat co-treated with Maneb] results in decreased maintenance of synapse structure], in Hippocampus (PMID 32169474)
- Poloxamer inhibits the reaction [[Paraquat co-treated with Maneb] results in increased negative regulation of synapse organization], in Hippocampus (PMID 32169474)
- Poloxamer inhibits the reaction [[Paraquat co-treated with Maneb] results in increased positive regulation of microglial cell activation], in Hippocampus (PMID 32169474)
- Poloxamer inhibits the reaction [[Paraquat co-treated with Maneb] results in increased positive regulation of neuron death], in Pars Compacta, Dopaminergic Neurons (PMID 32169474)
